One subsystem of Ankrah2021 - Genome scale metabolic model of Drosophila gut microbe Lactobacillus plantarum (BioModels MODEL2002040006), a genome-scale metabolic model of Lactiplantibacillus plantarum: 3 reactions and 2 genes.

- (S)-2-Acetolactate + H+ => R Acetoin + CO2 in the cytoplasm. Acetolactate decarboxylase (EC 4.1.1.5), encoded by LpDm1_0258.
- (R,R)-2,3-Butanediol + NAD+ <=> R Acetoin + H+ + NADH in the cytoplasm. BTDD-RR (EC 1.1.1.4), encoded by non-geneassociatedreaction.
- R Acetoin <=> S Acetoin in the cytoplasm. ACR (EC 5.1.2.4), no gene assigned.

Subsystem: Butanoate metabolism